Decrease, elavl3 leads to N/A, Neurodegeneration
Key event relationship 3059, AOP-Wiki
Upstream event: Decrease, elavl3
Downstream event: N/A, Neurodegeneration

Part of:
- Neuron defect induced early behavioral change (AOP 471)